# DINNENY_72HRS_FE-DEPRIVATION_DN

Organism: Arabidopsis thaliana
Source: PlantGSEA

Significant down-regulation in 72hrs in response to iron-deprivation (Table S2 PubmedID:18436742)

Little is known about the way developmental cues affect how cells interpret their environment. We characterized the transcriptional response to high salinity of different cell layers and developmental stages of the Arabidopsis root and found that transcriptional responses are highly constrained by developmental parameters. These transcriptional changes lead to the differential regulation of specific biological functions in subsets of cell layers, several of which correspond to observable physiological changes. We showed that known stress pathways primarily control semiubiquitous responses and used mutants that disrupt epidermal patterning to reveal cell-layer¨Cspecific and inter¨Ccell-layer effects. By performing a similar analysis using iron deprivation, we identified common cell-type¨Cspecific stress responses and revealed the crucial role the environment plays in defining the transcriptional outcome of cell-fate decisions

Genes (203):
ABCG30, ABCI21, ABCI8, ADF11, ADF8, AGP13, AGP14, AGP22, AGP3, AGP30, AIR1, ANNAT1, ANNAT4, AT1G12080, AT1G13930, AT1G14960, AT1G19900, AT1G30870, AT1G34510, AT1G57590, AT1G62480, AT1G62510, AT1G62660, AT1G68650, AT1G71500,
AT1G74470, AT1G77330, AT2G24580, AT2G30930, AT2G34810, AT2G36885, AT2G37130, AT2G39040, AT2G39980, AT2G41810, AT2G43535, AT2G43890, AT2G46140, AT3G12540, AT3G16350, AT3G18170, AT3G20510, AT3G22570, AT3G23090, AT3G25190, AT3G43960, AT3G45700, AT3G45710, AT3G46700, AT3G49960,
AT3G57020, AT3G59340, AT3G59370, AT4G08410, AT4G11190, AT4G11210, AT4G11290, AT4G21870, AT4G22212, AT4G22460, AT4G22610, AT4G25250, AT4G25790, AT4G26010, AT4G30170, AT4G30320, AT4G31470, AT4G33730, AT5G04960, AT5G05600, AT5G06630, AT5G15180, AT5G19250, AT5G19800, AT5G23840,
AT5G40510, AT5G45410, AT5G47950, AT5G47980, AT5G48430, AT5G54040, AT5G62340, AT5G64100, AT5G64120, ATBETAFRUCT4, ATCSLB05, ATPC1, BGAL4, BMY3, BT5, BXL1, CAT2, CCP3, CEL5, CER4, CIPK13, COR47, COW1, CYCP4;2, CYP705A5,
CYP708A2, CYP710A1, CYP718, CYP71B2, CYP82F1, CYP87A2, CYP94B1, DELTA-TIP, ERD10, EXPA17, EXPA18, EXPA7, EXPB1, EXT10, EXT12, EXT13, EXT6, FED A, FER1, FER3, FLA13, FLA6, FLA9, G3Pp2, GAMMA-TIP,
GLIP2, GSTU26, GSTU28, GSTU6, GT72B1, GXM2, HEMA1, IRT3, JAL34, JAZ4, LAC7, LHCA3, LIL3:2, LRX1, MES1, MES3, MIPS3, MLO15, MLP34, MLP43, MOP10, MRH6, MSRB9, NRT2:1, OCT3,
OCT6, PATL2, PEX14, PHOT1, PIP1;4, PIP1A, PIP1C, PIP2;4, PRP1, PRP3, PSAF, PSAK, PSBP-1, PSBR, RAB7A, RABA1e, RABA2D, RABG3B, RAP2.6, RD26, RHS12, RHS13, RHS18, RHS19, RHS8,
RPS17, RUP1, SAPX, SDR4, SP1L4, SQP2, SS2, ST4B, STR18, SWEET11, TBL41, TDT, THAS1, TIP2, TIP2;2, TIP2;3, tny, TUB1, UGT71C1, UPI, XTH12, XTH13, XTH14, XTH16, XTH17,
ZIP3, ZIP5, ZW9

Authors: Liming Lai and Xijin Ge
Collection: Literature
